Organism: Homo sapiens

Complexes listed under this subunit:
[this subunit] x2 [PDB; PDB:6g2d, PDB:8xl1, PDB:6g2h, PDB:2yl2, PDB:8xl0, PDB:4asi, PDB:8xkz, PDB:8xl2]

Subunit: ACACA